indanol dehydrogenase
Rhea reaction RHEA:16317

Enzyme classification: EC 1.1.1.112, indanol dehydrogenase
Equation: (S)-indan-1-ol + NAD(+) = indan-1-one + NADH + H(+)
Left side:
- (S)-indan-1-ol [(S)-(+)-1-indanol]: CHEBI:156384; formula C9H10O, charge 0; SMILES O[C@H]1CCc2ccccc21
- NAD(+) [NAD(1−)]: CHEBI:57540; formula C21H26N7O14P2, charge -1; SMILES NC(=O)c1ccc[n+]([C@@H]2O[C@H](COP(=O)([O-])OP(=O)([O-])OC[C@H]3O[C@@H](n4cnc5c(N)ncnc54)[C@H](O)[C@@H]3O)[C@@H](O)[C@H]2O)c1
Right side:
- indan-1-one: CHEBI:17404; formula C9H8O, charge 0; SMILES O=C1CCc2ccccc21
- NADH [NADH(2−)]: CHEBI:57945; formula C21H27N7O14P2, charge -2; SMILES NC(=O)C1=CN([C@@H]2O[C@H](COP(=O)([O-])OP(=O)([O-])OC[C@H]3O[C@@H](n4cnc5c(N)ncnc54)[C@H](O)[C@@H]3O)[C@@H](O)[C@H]2O)C=CC1
- H(+) [hydron]: CHEBI:15378; formula H, charge 1; SMILES [H+]
Reaction SMILES (left to right): O[C@H]1CCC2=CC=CC=C21.NC(=O)C1=CC=C[N+]([C@@H]2O[C@H](COP(=O)([O-])OP(=O)([O-])OC[C@H]3O[C@@H](N4C=NC5=C4N=CN=C5N)[C@H](O)[C@@H]3O)[C@@H](O)[C@H]2O)=C1>>O=C1CCC2=C1/C=C\C=C/2.NC(=O)C1=CN([C@@H]2O[C@H](COP(=O)([O-])OP(=O)([O-])OC[C@H]3O[C@@H](N4C=NC5=C4N=CN=C5N)[C@H](O)[C@@H]3O)[C@@H](O)[C@H]2O)C=CC1.[H+]
Status: approved, chemically balanced.
Gene Ontology function: GO:0004022 alcohol dehydrogenase (NAD+) activity
Cross-references: MetaCyc INDANOL-DEHYDROGENASE-RXN; KEGG R03582
Specific form of: a secondary alcohol + NAD(+) = a ketone + NADH + H(+) (RHEA:10740)

Enzymes curated in Swiss-Prot (5 proteins, 4 organisms):
- Homo sapiens (Human): AKR1C2, Aldo-keto reductase family 1 member C2 (P52895; experimental; PMID:8573067); AKR1C1, Aldo-keto reductase family 1 member C1 (Q04828; experimental; PMID:8573067)
- Macaca fascicularis (Crab-eating macaque) (Cynomolgus monkey): AKR1C1, Aldo-keto reductase family 1 member C1 (Q95JH7; by similarity)
- Macaca fuscata fuscata (Japanese macaque): AKR1C1, Aldo-keto reductase family 1 member C1 (Q95JH6; by similarity)
- Pongo abelii (Sumatran orangutan) (Pongo pygmaeus abelii): AKR1C1, Aldo-keto reductase family 1 member C1 (Q5REQ0; by similarity)

Literature: PMID:4397102
